Pathway figure: Anti-inflammatory effects of lavender and eucalyptus essential oils on the in vitro cell culture model of bladder pain syndrome using T24 cells
Paper: Anti-inflammatory effects of lavender and eucalyptus essential oils on the in vitro cell culture model of bladder pain syndrome using T24 cells. Adrienn Horváth, et al. BMC Complement Med Ther. 2022;22:119. PMC9055718, F6
Possible Homo sapiens genes, matched automatically to the figure's text: IL1B, LTA, IRF3

Caption: Comparison of IC/BPS signaling pathway and cystitis signaling pathway
